C1QC (complement component 1, q subcomponent, C chain)
Signalling relations curated in SPIKE. Organism: Homo sapiens.

Member of: CIQ (complex)
Interacts with: C1QB (IP) [PMID 16189514]